EC 3.1.27.4: ribonuclease U2 (BRENDA)
Reaction: two-stage endonucleolytic cleavage to nucleoside 3'-phosphates and 3'-phosphooligonucleotides ending in Ap or Gp with 2',3'-cyclic phosphate intermediates
Class: Hydrolases > Acting on ester bonds > Endoribonucleases producing 3'-phosphomonoesters
Synonyms: Pleospora RNase, Purine specific endoribonuclease, Purine-specific ribonuclease, Purine-specific RNase, Ribonuclease (purine), ribonuclease U2, ribonuclease U2A, ribonuclease U2B, Ribonuclease U3, RNase U2, RNase U2A, RNase U3, Trichoderma koningi RNase III, YoeB